2-trans,6-trans-Farnesol (cpd00829) in ModelSEED biochemistry

formula C15H26O, charge 0, mass 222.0; SMILES CC(C)=CCC/C(C)=C/CC/C(C)=C/CO; InChIKey CRDAMVZIKSXKFV-YFVJMOTDSA-N

Synonyms: (2-trans,6-trans)-3,7,11-trimethyldodeca-2,6,10-trien-1-ol; (2E,6E)-3,7,11-trimethyl-2,6,10-dodecatrien-1-ol; (2E,6E)-3,7,11-trimethyldodeca-2,6,10-trien-1-ol; (2E,6E)-Farnesol; (2E,6E)-farnesol; (E,E,)-3,7,11-trimethyl-2,6,10-dodecatrien-1-ol; (E,E,)-farnesol; (E)-farnesol

KEGG C01126; MetaCyc 2-TRANS6-TRANS-FARNESOL; ChEBI 16619

Formed in:
- H2O + Farnesyldiphosphate => PPi + 2-trans,6-trans-Farnesol (rxn14080, EC 3.1.7.6)
- H2O + trans,trans-Farnesyl phosphate => Phosphate + 2-trans,6-trans-Farnesol (rxn22131, EC 3.1.3.-)
Consumed in:
- NADP + 2-trans,6-trans-Farnesol <=> NADPH + H+ + 2-trans,6-trans-Farnesal (rxn02337, EC 1.1.1.216)
- 2-trans,6-trans-Farnesol <=> 2-cis,6-trans-Farnesol (rxn02338, EC 5.2.1.9)
- 2-trans,6-trans-Farnesol => 2 H+ + 2-trans,6-trans-Farnesal (rxn16689)
- CTP + 2-trans,6-trans-Farnesol <=> H+ + CDP + trans,trans-Farnesyl phosphate (rxn16690, EC 2.7.1.-)
- ATP + 2-trans,6-trans-Farnesol <=> ADP + H+ + trans,trans-Farnesyl phosphate (rxn22765, EC 2.7.1.-, 2.7.1.216)
- NAD + 2-trans,6-trans-Farnesol <=> NADH + H+ + 2-trans,6-trans-Farnesal (rxn35719, EC 1.1.1.354, 1.1.1.71)
- NADP + 2-trans,6-trans-Farnesol => NADPH + 3 H+ + artemisinic aldehyde (rxn35732, EC 1.1.1.71)
- NAD + 2-trans,6-trans-Farnesol => NADH + 3 H+ + artemisinic aldehyde (rxn35733, EC 1.1.1.71)
- NADP + 2-trans,6-trans-Farnesol => NADPH + H+ + (11R)-dihydroartemisinic aldehyde (rxn35734, EC 1.1.1.71)
- NAD + 2-trans,6-trans-Farnesol => NADH + H+ + (11R)-dihydroartemisinic aldehyde (rxn35735, EC 1.1.1.71)
- O2 + 2 H+ + 2-trans,6-trans-Farnesol + 2 Reduced-ferredoxins <=> H2O + 2 Oxidized-ferredoxins + (2E,6E,10E)-2,6,10-trimethyldodeca-2,6,10-triene-1,12-diol (rxn45954)
- NADPH + O2 + H+ + 2-trans,6-trans-Farnesol => H2O + NADP + (2E,6E,10E)-2,6,10-trimethyldodeca-2,6,10-triene-1,12-diol (rxn51835)